Organism: Shewanella loihica (strain ATCC BAA-1088 / PV-4)

Sub-pathway: L-seryl-tRNA(Sec) from L-serine and tRNA(Sec)
Step 1 of 1: Serine--tRNA ligase, gene serS (Shew_2020), UniProt A3QEI8, EC 6.1.1.11
  tRNA(Ser) + L-serine + ATP = L-seryl-tRNA(Ser) + AMP + diphosphate + H(+) [RHEA:12292]
  tRNA(Sec) + L-serine + ATP = L-seryl-tRNA(Sec) + AMP + diphosphate + H(+) [RHEA:42580]
  Location: Cytoplasm
  Evidence for the pathway: by sequence model

Pathway: selenocysteinyl-tRNA(Sec) biosynthesis (aminoacyl-trna biosynthesis) in Shewanella loihica (strain ATCC BAA-1088 / PV-4).
